EXOSC5: innate immunity interactions
Curated in InnateDB. Organism: Homo sapiens.

- BIRC2 interacts with EXOSC5 (physical association). two hybrid, PMID 25416956